A glycan

Properties
Mass: 1201.1 (Cer)
Composition: (Gal)3 (GalNAc)1 (Glc)1 (GlcNAc)1 (LFuc)1 (Cer)1

Pathways
Glycosphingolipid biosynthesis - lacto and neolacto series (map00601)
Metabolic pathways (map01100)

Networks
Blood group carbohydrate antigen biosynthesis (nt06035)

Classification
Lipids > SP  Sphingolipids > SP05 Neutral glycosphingolipids > SP0505 Galbeta1-4GlcNAcbeta1-3Galbeta1-4Glc- (Neolacto series)

This glycan is Gal-TypeIIA glycolipid.
KEGG glycan G00057
Also called: Galactosyl-A type 2 chain glycolipid; (Gal)3 (GalNAc)1 (Glc)1 (GlcNAc)1 (LFuc)1 (Cer)1

Comment
Same as: C22474

Cross-references
CCSD
GlyTouCan: G64885AH
LIPIDMAPS: LMSP0505AH00
JCGGDB: JCGG-STR020920

References
Clausen H et al. Isolation and characterization of novel glycolipids with blood group A-related structures: galactosyl-A and sialosylgalactosyl-A. J Biol Chem 262:14228-34 (1987) PMID:3654659
